Organism: Homo sapiens

Regulation collected from pathway and interaction resources:
FOXP3 (Forkhead box protein P3) regulates transcription of [this gene product] [HTRIdb; PMID 20554955]

Intercellular roles and location: intracellular

Target: EEFSEC
Identifier: P57772
Protein name: Selenocysteine-specific elongation factor